Caption: In conventional two-component signaling systems, an HK receives a signal in the sensor region and ultimately promotes phosphorylation of a response regulator. In contrast, DivL repurposes its RR docking surface and canonical output domain as a sensory module for DivK∼P. Upon binding DivK∼P, DivL causes the repression of the CtrA differentiation pathway, potentially through conformational remodeling of the DivL PAS sensor domains.
Paper: Cell Fate Regulation Governed by a Repurposed Bacterial Histidine Kinase. W. Seth Childers, et al. PLoS Biol. 2014 Oct;12(10):e1001979. PMC4211667, F8
Pathway figure: Cell Fate Regulation Governed by a Repurposed Bacterial Histidine Kinase
